MNXR148776: protein-alpha-D-glucosyl-1,2-beta-D-galactosyl-L-hydroxylysine glucohydrolase

Reaction: D-glucose (MNXM1364061) + Protein beta-D-galactosyl-L-hydroxylysine (MNXM21310) = Protein alpha-D-glucosyl-1,2-beta-D-galactosyl-L-hydroxylysine (MNXM21309) + H2O (WATER)
Mass and charge balanced.
Compounds:
- D-glucose (MNXM1364061; chebi:4167), C6H12O6, charge 0, SMILES OC[C@H]1OC(O)[C@H](O)[C@@H](O)[C@@H]1O
- Protein beta-D-galactosyl-L-hydroxylysine (MNXM21310; keggC:C04542), C13H23N3O8*2, charge 0, SMILES [*]NC(=O)[C@H](CC[C@H](CN)O[C@@H]1O[C@H](CO)[C@H](O)[C@H](O)[C@H]1O)NC([*])=O
- Protein alpha-D-glucosyl-1,2-beta-D-galactosyl-L-hydroxylysine (MNXM21309; keggC:C04817), C19H33N3O13*2, charge 0, SMILES [*]NC(=O)[C@H](CC[C@H](CN)O[C@@H]1O[C@H](CO)[C@H](O)[C@H](O)[C@H]1O[C@H]1O[C@H](CO)[C@@H](O)[C@H](O)[C@H]1O)NC([*])=O
- H2O (WATER; mnx:WATER), H2O, charge 0, SMILES [H]O[H]
EC numbers: 3.2.1.107 (protein-glucosylgalactosylhydroxylysine glucosidase)

The same reaction in each source database:
- KEGG R04503 (protein-alpha-D-glucosyl-1,2-beta-D-galactosyl-L-hydroxylysine glucohydrolase): Protein alpha-D-glucosyl-1,2-beta-D-galactosyl-L-hydroxylysine + H2O <=> D-Glucose + Protein beta-D-galactosyl-L-hydroxylysine
- ModelSEED rxn06713 (Protein-alpha-D-glucosyl-1,2-beta-D-galactosyl-L-hydroxylysine glucohydrolase; Protein-alpha-D-glucosyl-1,2-beta-D-galactosyl-L-hydroxylysine; R04503; glucohydrolase): H2O + Protein alpha-D-glucosyl-1,2-beta-D-galactosyl-L-hydroxylysine = D-Glucose + Protein beta-D-galactosyl-L-hydroxylysine
